Organism: Homo sapiens

Receptors in cell-cell communication lists:
AR (Androgen receptor): listed by MEBOCOST, MetaLinksDB; metabolite nuclear receptor; metabolite activation; metabolite binding; score 999; metabolite inhibition
ESR1 (Estrogen receptor): listed by MetaLinksDB; metabolite binding; score 937; metabolite inhibition
ESR2 (Estrogen receptor beta): listed by MetaLinksDB; metabolite binding; score 877; metabolite activation
ESRRA (Steroid hormone receptor ERR1): listed by MetaLinksDB; metabolite binding; score 493
ESRRB (Steroid hormone receptor ERR2): listed by MetaLinksDB; metabolite binding; score 497
ESRRG (Estrogen-related receptor gamma): listed by MetaLinksDB; metabolite binding; score 497
GLP1R (Glucagon-like peptide 1 receptor): listed by MEBOCOST; metabolite receptor; PMID 31669915
NR0B1 (Nuclear receptor subfamily 0 group B member 1): listed by MetaLinksDB; metabolite binding; score 503
NR0B2 (Nuclear receptor subfamily 0 group B member 2): listed by MetaLinksDB; metabolite binding; score 436
NR1H2 (Oxysterols receptor LXR-beta): listed by MetaLinksDB; metabolite binding; score 436
NR1H3 (Oxysterols receptor LXR-alpha): listed by MetaLinksDB; metabolite binding; score 436
NR1H4 (Bile acid receptor): listed by MetaLinksDB; metabolite binding; score 436
NR1I2 (Nuclear receptor subfamily 1 group I member 2): listed by MetaLinksDB; metabolite binding; score 436
NR1I3 (Nuclear receptor subfamily 1 group I member 3): listed by MetaLinksDB; metabolite binding; score 779; metabolite activation
NR2C1 (Nuclear receptor subfamily 2 group C member 1): listed by MetaLinksDB; metabolite binding; score 562
NR2C2 (Nuclear receptor subfamily 2 group C member 2): listed by MetaLinksDB; metabolite binding; score 436
NR2E1 (Nuclear receptor subfamily 2 group E member 1): listed by MetaLinksDB; metabolite binding; score 544
NR2F1 (COUP transcription factor 1): listed by MetaLinksDB; metabolite binding; score 488
NR2F2 (COUP transcription factor 2): listed by MetaLinksDB; metabolite binding; score 488
NR2F6 (Nuclear receptor subfamily 2 group F member 6): listed by MetaLinksDB; metabolite binding; score 436
NR3C1 (Glucocorticoid receptor): listed by MetaLinksDB; metabolite binding; score 764
NR3C2 (Mineralocorticoid receptor): listed by MetaLinksDB; metabolite binding; score 482
NR6A1 (Nuclear receptor subfamily 6 group A member 1): listed by MetaLinksDB; metabolite binding; score 436
PGR (Progesterone receptor): listed by MetaLinksDB; metabolite binding; score 930; metabolite inhibition
PPARD (Peroxisome proliferator-activated receptor delta): listed by MetaLinksDB; metabolite binding; score 436
PPARG (Peroxisome proliferator-activated receptor gamma): listed by MetaLinksDB; metabolite binding; score 542
RARA (Retinoic acid receptor alpha): listed by MetaLinksDB; metabolite binding; score 436
RARB (Retinoic acid receptor beta): listed by MetaLinksDB; metabolite binding; score 436
RARG (Retinoic acid receptor gamma): listed by MetaLinksDB; metabolite binding; score 436
RXRA (Retinoic acid receptor RXR-alpha): listed by MetaLinksDB; metabolite binding; score 436
RXRB (Retinoic acid receptor RXR-beta): listed by MetaLinksDB; metabolite binding; score 436
RXRG (Retinoic acid receptor RXR-gamma): listed by MetaLinksDB; metabolite binding; score 436
THRA (Thyroid hormone receptor alpha): listed by MetaLinksDB; metabolite binding; score 436
THRB (Thyroid hormone receptor beta): listed by MetaLinksDB; metabolite binding; score 436
VDR (Vitamin D3 receptor): listed by MetaLinksDB; metabolite binding; score 436

Ligand: Dihydrotestosterone